# ybhC

Organism: Escherichia coli K-12 MG1655
Source: RegulonDB 14.5
Location: 805998-807281, reverse strand
Promoter sequences: the transcription start is the capital letter

Genes in order:
1. ybhC (b0772): outer membrane lipoprotein YbhC

Transcription units:
- ybhC, from promoter ybhCp, start -40 from ybhC, sequence aacaactttttgtctttttaccttcccgtttcgctcaagttagtataaaaaagcaggcttCaacggattcatttttctatt. Weak evidence.
